MNXR147641: reaction in the MetaNetX namespace

Reaction: 11-cis-retinol (MNXM1363772) = retinol (MNXM729111)
Mass and charge balanced.
Compounds:
- 11-cis-retinol (MNXM1363772; chebi:16302), C20H30O, charge 0, SMILES CC1=C(/C=C/C(C)=C/C=C\C(C)=C\CO)C(C)(C)CCC1
- retinol (MNXM729111; chebi:50211), C20H30O, charge 0, SMILES CC(C=CC1=C(C)CCCC1(C)C)=CC=CC(C)=CCO

The same reaction in each source database:
- SABIO-RK 2316: Retinol = 11-cis-Retinol
